Relations between molecules in a Homo sapiens pathway from INOH.
Pathway Commons derived these pairs by rule from the database's reactions. Any PMIDs belong to those reactions, and may not test the pair. Where INOH names a whole class, such as kinases, every member is listed, tested or not.

- Found in complexes with one another: ADORA1, GNAS, GNB3, GNGT2 [PMID 14734786, 25733868].
- Found in complexes with one another: ADORA2A, GNAS, GNB5, GNGT2 [PMID 14734786, 25733868].
- Found in complexes with one another: ADORA2B, GNAS, GNB3, GNGT2 [PMID 14734786].
- Found in complexes with one another: AGTR1, GNAS, GNB3, GNGT2 [PMID 14734786].
- Found in complexes with one another: AGTR2, GNAS, GNB3, GNGT2 [PMID 14734786].
- Found in complexes with one another: CXCR1, GNAS, GNB3, GNGT2 [PMID 14734786].
- Found in complexes with one another: CXCR2, GNAS, GNB3, GNGT2 [PMID 14734786].
- Found in complexes with one another: DRD1, GNAS, GNB3, GNGT2 [PMID 14734786].
- Found in complexes with one another: DRD2, GNAS, GNB3, GNGT2 [PMID 14734786].
- Found in complexes with one another: DRD3, GNAS, GNB3, GNGT2 [PMID 14734786].
- Found in complexes with one another: DRD4, GNAS, GNB3, GNGT2 [PMID 14734786].
- Found in complexes with one another: DRD5, GNAS, GNB3, GNGT2 [PMID 14734786].
- Found in complexes with one another: FZD1, GNAS, GNB3, GNGT2 [PMID 14734786].
- Found in complexes with one another: FZD10, GNAS, GNB3, GNGT2 [PMID 14734786].
- Found in complexes with one another: FZD2, GNAS, GNB3, GNGT2 [PMID 14734786].
- Found in complexes with one another: FZD3, GNAS, GNB3, GNGT2 [PMID 14734786].
- Found in complexes with one another: FZD4, GNAS, GNB3, GNGT2 [PMID 14734786].
- Found in complexes with one another: FZD5, GNAS, GNB3, GNGT2 [PMID 14734786].
- Found in complexes with one another: FZD6, GNAS, GNB3, GNGT2 [PMID 14734786].
- Found in complexes with one another: FZD7, GNAS, GNB3, GNGT2 [PMID 14734786].
- Found in complexes with one another: FZD8, GNAS, GNB3, GNGT2 [PMID 14734786].
- Found in complexes with one another: FZD9, GNAS, GNB3, GNGT2 [PMID 14734786].
- Found in complexes with one another: GNAS, GNB3, GNGT2, GRM1 [PMID 11672421, 14734786].
- Found in complexes with one another: GNAS, GNB3, GNGT2, GRM2 [PMID 14734786].
- Found in complexes with one another: GNAS, GNB3, GNGT2, GRM3 [PMID 14734786].
- Found in complexes with one another: GNAS, GNB3, GNGT2, GRM4 [PMID 14734786].
- Found in complexes with one another: GNAS, GNB3, GNGT2, GRM5 [PMID 11672421, 14734786].
- Found in complexes with one another: GNAS, GNB3, GNGT2, GRM6 [PMID 14734786].
- Found in complexes with one another: GNAS, GNB3, GNGT2, GRM7 [PMID 14734786].
- Found in complexes with one another: GNAS, GNB3, GNGT2, GRM8 [PMID 14734786].
- Found in complexes with one another: GNAS, GNB3, GNGT2, SMO [PMID 14734786].
- Found in complexes with one another: ADORA2A, GNB3 [PMID 14734786].
- Found in complexes with one another: ADORA1, GNB5 [PMID 14734786].
- Found in complexes with one another: ADORA2B, GNB5 [PMID 14734786].
- Found in complexes with one another: AGTR1, GNB5 [PMID 14734786].
- Found in complexes with one another: AGTR2, GNB5 [PMID 14734786].
- Found in complexes with one another: CXCR1, GNB5 [PMID 14734786].
- Found in complexes with one another: CXCR2, GNB5 [PMID 14734786].
- Found in complexes with one another: DRD1, GNB5 [PMID 14734786].
- Found in complexes with one another: DRD2, GNB5 [PMID 14734786].
- Found in complexes with one another: DRD3, GNB5 [PMID 14734786].
- Found in complexes with one another: DRD4, GNB5 [PMID 14734786].
- Found in complexes with one another: DRD5, GNB5 [PMID 14734786].
- Found in complexes with one another: FZD1, GNB5 [PMID 14734786].
- Found in complexes with one another: FZD10, GNB5 [PMID 14734786].
- Found in complexes with one another: FZD2, GNB5 [PMID 14734786].
- Found in complexes with one another: FZD3, GNB5 [PMID 14734786].
- Found in complexes with one another: FZD4, GNB5 [PMID 14734786].
- Found in complexes with one another: FZD5, GNB5 [PMID 14734786].
- Found in complexes with one another: FZD6, GNB5 [PMID 14734786].
- Found in complexes with one another: FZD7, GNB5 [PMID 14734786].
- Found in complexes with one another: FZD8, GNB5 [PMID 14734786].
- Found in complexes with one another: FZD9, GNB5 [PMID 14734786].
- Found in complexes with one another: GNB5, GRM1 [PMID 11672421, 14734786].
- Found in complexes with one another: GNB5, GRM2 [PMID 14734786].
- Found in complexes with one another: GNB5, GRM3 [PMID 14734786].
- Found in complexes with one another: GNB5, GRM4 [PMID 14734786].
- Found in complexes with one another: GNB5, GRM5 [PMID 11672421, 14734786].
- Found in complexes with one another: GNB5, GRM6 [PMID 14734786].
- Found in complexes with one another: GNB5, GRM7 [PMID 14734786].
- Found in complexes with one another: GNB5, GRM8 [PMID 14734786].
- Found in complexes with one another: GNB5, SMO [PMID 14734786].

Genes (35): ADORA1, ADORA2A, ADORA2B, AGTR1, AGTR2, CXCR1, CXCR2, DRD1, DRD2, DRD3, DRD4, DRD5, FZD1, FZD10, FZD2, FZD3, FZD4, FZD5, FZD6, FZD7, FZD8, FZD9, GNAS, GNB3, GNB5, GNGT2, GRM1, GRM2, GRM3, GRM4, GRM5, GRM6, GRM7, GRM8, SMO

Pathway: G alpha s GDP-GTP exchange signaling ( GPCR signaling (G alpha s, PKA and ERK) )